Compound: Dimethyl adipate
KEGG compound C14570
Also called: Dimethyl hexanedioate

## Properties
* Formula: C8H14O4
* Exact mass: 174.0892
* Mol weight: 174.19

## Cross-references
* CAS: 627-93-0
* PubChem: 17395570
* ChEBI: 34715
* J-GLOBAL: J518E
